DUMP biosynthesis in Ruegeria pomeroyi (strain ATCC 700808 / DSM 15171 / DSS-3) (Silicibacter pomeroyi)

Class: Pyrimidine metabolism

Sub-pathway: dUMP from dCTP (dUTP route)
Step 2 of 2: Deoxyuridine 5'-triphosphate nucleotidohydrolase, gene dut (SPO0409), UniProt Q5LWD3, EC 3.6.1.23
  dUTP + H2O = dUMP + diphosphate + H(+) [RHEA:10248]
  Cofactors: Mg(2+)
  Function: This enzyme is involved in nucleotide metabolism: it produces dUMP, the immediate precursor of thymidine nucleotides and it decreases the intracellular concentration of dUTP so that uracil cannot be incorporated into DNA.
  Evidence for the pathway: by sequence model
